L-leucine biosynthesis in Leptothrix cholodnii (strain ATCC 51168 / LMG 8142 / SP-6) (Leptothrix discophora (strain SP-6))

Class: Amino-acid biosynthesis

Sub-pathway: L-leucine from 3-methyl-2-oxobutanoate
Step 1 of 4: 2-isopropylmalate synthase, gene leuA (Lcho_2888), UniProt B1XYA8, EC 2.3.3.13
  3-methyl-2-oxobutanoate + acetyl-CoA + H2O = (2S)-2-isopropylmalate + CoA + H(+) [RHEA:21524]
  Cofactors: Mn(2+)
  Location: Cytoplasm
  Evidence for the pathway: by sequence model
Step 2 of 4: 3-isopropylmalate dehydratase small subunit, gene leuD (Lcho_1676), UniProt B1XY42, EC 4.2.1.33
  (2R,3S)-3-isopropylmalate = (2S)-2-isopropylmalate [RHEA:32287]
  Function: Catalyzes the isomerization between 2-isopropylmalate and 3-isopropylmalate, via the formation of 2-isopropylmaleate.
  Evidence for the pathway: by sequence model
